AMP biosynthesis via de novo pathway in Plasmodium berghei (strain Anka)

Class: Purine metabolism

Sub-pathway: AMP from IMP
Step 1 of 2: Adenylosuccinate synthetase, gene ADSS, UniProt Q4YU52, EC 6.3.4.4
  IMP + L-aspartate + GTP = N(6)-(1,2-dicarboxyethyl)-AMP + GDP + phosphate + 2 H(+) [RHEA:15753]
  Cofactors: Mg(2+)
  Location: Cytoplasm
  Function: Plays an important role in the salvage pathway for purine nucleotide biosynthesis. Catalyzes the first commited step in the biosynthesis of AMP from IMP.
  Evidence for the pathway: by sequence model
